Lipopolysaccharide biosynthesis in Gemmatimonas aurantiaca (strain DSM 14586 / JCM 11422 / NBRC 100505 / T-27)

Class: Bacterial outer membrane biogenesis

Member: 3-deoxy-manno-octulosonate cytidylyltransferase, gene kdsB (GAU_1625), UniProt C1A8V7, EC 2.7.7.38
  3-deoxy-alpha-D-manno-oct-2-ulosonate + CTP = CMP-3-deoxy-beta-D-manno-octulosonate + diphosphate [RHEA:23448]
  Location: Cytoplasm
  Evidence for the pathway: by sequence model
